Class: G protein-coupled receptor

Ligands:
Endogenous: α-MSH [POMC|Pomc|Pomc] (agonist, full agonist; pIC50 8.4; human; PMID 12007532)
Endogenous: agouti [a] (antagonist, inverse agonist; pKd 8.6; mouse; PMID 7935841, 9454589)
Approved drug: ACTH [POMC] (agonist; pKi 8.6; human; PMID 7774675)
Approved drug: afamelanotide (agonist, full agonist; pIC50 10.0; human; PMID 12007532, 3286233)
Approved drug: bremelanotide (agonist; pKi 8.2; human; PMID 22335602)
Approved drug: setmelanotide (agonist; pKi 8.4; human; PMID 19646498)
HS014 (agonist, partial agonist; pKd 7.0; human; PMID 10657491)
MS05 (agonist, full agonist; pKd 9.1; human; PMID 10764951)
MT-II (agonist, full agonist; pIC50 9.4; human; PMID 12007532, 2535874)
SHU9119 (agonist, partial agonist; pKd 9.2; human; PMID 10657491, 7658432)
[125I]NDP-MSH (agonist, full agonist; pKd 9.5; human; PMID 15840392)
ASIP [90-132 (L89Y)] (antagonist, inverse agonist; pIC50 8.1; human; PMID 11705773, 9058374)
HS024 (antagonist; pKd 7.7; human; PMID 9832440)

Rank order of potency: α-MSH > β-MSH > ACTH, γ-MSH (Human)
Rank order of potency: α-MSH > β-MSH > ACTH, γ-MSH (Mouse)
Rank order of potency: α-MSH > β-MSH > ACTH, γ-MSH (Rat)

Target: MC1 receptor
Family: Melanocortin receptors
Genes: human MC1R; mouse Mc1r; rat Mc1r